Protein ubiquitination in Trichophyton verrucosum (strain HKI 0517)

Class: Protein modification

Member: Probable E3 ubiquitin ligase complex SCF subunit sconB, gene sconB, UniProt D4D8P3
  Function: Component of the SCF(sconB) E3 ubiquitin ligase complex involved in the regulation of sulfur metabolite repression, probably by mediating the inactivation or degradation of the metR transcription factor.
